Automatic matches of the figure's words to Homo sapiens gene names (unchecked): IFNK, IFNAR1, IFNAR2, IFNGR1, IFNGR2, IFNLR1, TIRAP, JAK1, TYK2, JAK2, MYD88, STAT1, STAT2, TRAF3, TBK1, IRF7, IRF3, IRF9, SLC15A4, IRF4, IRAK4, TASL, IRF5, TRAF6, IRF1, IRAK1, IRF8, IRF2, CXCL10

Caption: IRFs Respond to TLR Signaling and Participate in the Expression and Function of IFNs. The basal expression of IRF1 maintains the expression of ISGs, thereby conferring antiviral activity. Following viral infection, higher expression of IRF1 is triggered, along with potential cytokines, inducing the expression of IFN and ISGs. Additionally, the secretion of IFN can activate the STAT1-STAT2-IRF9 complex, inducing IRF1 and IRF7 as part of a positive feedback loop. The binding of PAMPs with TLR activates the IRFs signaling pathway, promoting the expression of IFN, pro-inflammatory cytokines, and chemokines, thereby activating the host’s innate immune defense
Paper: The multiple roles of interferon regulatory factor family in health and disease. Lian Wang, et al. Signal Transduct Target Ther. 2024;9(NA). PMC11486635, F5
Pathway figure: IRFs Respond to TLR Signaling and Participate in the Expression and Function of IFNs
